CG10166, CG10166 gene product from transcript CG10166-RA (Drosophila melanogaster)

Lipid-related gene in the LIPID MAPS Proteome Database (LMP009117). Gene ID 35240. UniProt Q9VIU7.

Synonyms: Dmel\CG10166; Dol-P-ManTase
Alternate names: CG10166; CG10166-PA; Dolichol-phosphate mannosyltransferase
Map Location: 37E5-37E5
EC Number: 2.4.1.83
Catalytic Activity: GDP-mannose + dolichyl phosphate = GDP + dolichyl D-mannosyl phosphate.
Function: Transfers mannose from GDP-mannose to dolichol monophosphate to form dolichol phosphate mannose (Dol-P-Man) which is the mannosyl donor in pathways leading to N-glycosylation, glycosyl phosphatidylinositol membrane anchoring, and O- mannosylation of proteins. {ECO:0000250}.
Pathway: Protein modification; protein glycosylation.
Similarity: Belongs to the glycosyltransferase 2 family. {ECO:0000305}.
Subcellular Location: Endoplasmic reticulum {ECO:0000250}.
KEGG pathways: Metabolic pathways; N-Glycan biosynthesis
GO function: dolichyl-phosphate beta-D-mannosyltransferase activity (IEA)
GO process: protein glycosylation (IEA)
GO component: endoplasmic reticulum (IEA)
Domains: Glycosyltransferase 2-like; Nucleotide-diphospho-sugar transferases